Organism: Lactobacillaceae
Source: RegPrecise 3
Regulator type: Transcription factor
Regulation mode: repressor
Genomes: Leuconostoc mesenteroides subsp. mesenteroides ATCC 8293 (8 genes); Oenococcus oeni PSU-1 (3 genes); Lactobacillus plantarum WCFS1 (6 genes); Pediococcus pentosaceus ATCC 25745 (4 genes); Lactobacillus sakei subsp. sakei 23K (2 genes); Lactobacillus casei ATCC 334 (6 genes); Lactobacillus salivarius subsp. salivarius UCC118 (10 genes); Lactobacillus brevis ATCC 367 (7 genes); Lactobacillus rhamnosus GG (6 genes)
Most common sites: ATGTCAGAAAACCTAACAT, ATGTAAGAAAAGCTACCAC, GTGTCATAAAACTTAACAA, ATGTTAGAAAACCTGACAC, TTGTTATAAAACCTCACAT, TTGTTATATTAGTTAACAC

Regulated gene orthologs, most conserved first:
- glnR (Nitrogen metabolism transcriptional regulator, MerR family): 9 of 9 genomes (LEUM_0716, OEOE_0951, lp_1580, PEPE_0738, LSA1322, LSEI_1653, LSL_0557, LVIS_0991, LGG_01697)
- glnA (Glutamine synthetase type I (EC 6.3.1.2)): 9 of 9 genomes (LEUM_0717, OEOE_0952, lp_1581, PEPE_0739, LSA1321, LSEI_1652, LSL_0558, LVIS_0990, LGG_01696)
- nrgA (Ammonium transporter): 7 of 9 genomes (LEUM_0776, OEOE_1679, lp_0349, LSEI_0653, LSL_0235, LVIS_0844, LGG_00633)
- glnP (Glutamine ABC transporter, permease and substrate-binding protein): 5 of 9 genomes (lp_0802, PEPE_1068, LSEI_2849, LSL_0581, LGG_02862)
- glnQ (Glutamine ABC transporter, ATP-binding protein): 5 of 9 genomes (lp_0803, PEPE_1067, LSEI_2848, LSL_0582, LGG_02861)
- ansB (Aspartate ammonia-lyase (EC 4.3.1.1)): 4 of 9 genomes (LEUM_0153, lp_2830, LSEI_2863, LGG_02872)
- gluQ (Glutamate ABC transporter, ATP-binding protein): 3 of 9 genomes (LEUM_1936, LSL_1446, LVIS_1775)
- gluH (Glutamate ABC transporter, substrate-binding protein): 3 of 9 genomes (LEUM_1935, LSL_1445, LVIS_1774)
- gluM (Glutamate ABC transporter, permease protein 1): 3 of 9 genomes (LEUM_1934, LSL_1444, LVIS_1773)
- gluP (Glutamate ABC transporter, permease protein 2): 3 of 9 genomes (LEUM_1933, LSL_1443, LVIS_1772)

Regulog: GlnR - Lactobacillaceae
Biological process: Nitrogen assimilation
Effector: Phosphorylated NtrB, signal histidine kinase
Regulator family: MerR
